Reaction: NADH (MNXM10) + Unknown (MNXM1104963) = 1,2,3-Hexanetriol (MNXM1100108) + NAD(+) (MNXM8)
Not balanced or not checked.
Compounds:
- NADH (MNXM10; chebi:57945), C21H27N7O14P2, charge -2, SMILES NC(=O)C1=CN([C@@H]2O[C@H](COP(=O)([O-])OP(=O)([O-])OC[C@H]3O[C@@H](N4C=NC5=C4N=CN=C5N)[C@H](O)[C@@H]3O)[C@@H](O)[C@H]2O)C=CC1
- Unknown (MNXM1104963; sabiorkM:7)
- 1,2,3-Hexanetriol (MNXM1100108; sabiorkM:30843)
- NAD(+) (MNXM8; chebi:57540), C21H26N7O14P2, charge -1, SMILES NC(=O)C1=CC=C[N+]([C@@H]2O[C@H](COP(=O)([O-])OP(=O)([O-])OC[C@H]3O[C@@H](N4C=NC5=C4N=CN=C5N)[C@H](O)[C@@H]3O)[C@@H](O)[C@H]2O)=C1

The same reaction in each source database:
- SABIO-RK: NAD+ + 1,2,3-Hexanetriol = Unknown + NADH + H+

Names: L-iditol 2-dehydrogenase
EC numbers: 1.1.1.14 (L-iditol 2-dehydrogenase)
Source identifiers: SABIO-RK 14896
MetaNetX MNXR172703
